Salmonella Regulator STM0347 Mediates Flagellar Phase Variation via Hin Invertase
Salmonella Regulator STM0347 Mediates Flagellar Phase Variation via Hin Invertase. Hongou Wang, et al. Int J Mol Sci. 2022 Aug;23(15):8481. PMC9368917, F8

A proposed regulatory pathway of STM0347 mediated flagellin phase variation. STM0347 disrupted the Hin-catalyzed DNA strand exchange through attenuation of hin levels, and further inhibited the expression of flagellin transforming from FliC to FljB.
